Homeobox TFs
Class: protein

Members:
1. mesenchyme homeobox 1: Meox1|MEOX1 (mesenchyme homeobox 1|mesenchyme homeobox 1)